# 3-aci-Nitropropanoate
KEGG compound C03071
Also called: 3-aci-Nitropropionic acid

Properties
- Formula: C3H5NO4
- Exact mass: 119.0219
- Mol weight: 119.0761

Reactions
- 3-Oxopropanoate + Nitrite + Hydrogen peroxide <=> 3-aci-Nitropropanoate + Oxygen + H2O (R01609, EC 1.7.3.5)

Cross-references
- PubChem: 5971
- ChEBI: 136067 16775
- NIKKAJI: J2.740.517G
